Complex: CFTR-GOPC-STX6 complex
Species: Homo sapiens
Database: CORUM
Description: The functional requirement of CAL suggested a model that the CAL/STX6/CFTR complex directs CFTR trafficking to the lysosome (PMID:20130090).
Synonyms: CFTR-CAL-STX6 complex
Functions: regulation of late endosome to lysosome transport
Cell line: HEK293 cells
Purification: coimmunoprecipitation
Reference: PMID 20130090

Subunits (3):
- CFTR (CF transmembrane conductance regulator): Cystic fibrosis transmembrane conductance regulator
- GOPC (golgi associated PDZ and coiled-coil motif containing): Golgi-associated PDZ and coiled-coil motif-containing protein
- STX6 (syntaxin 6): Syntaxin-6
